6-Shogaol Inhibits Breast Cancer Cells and Stem Cell-Like Spheroids by Modulation of Notch Signaling Pathway and Induction of Autophagic Cell Death
6-Shogaol Inhibits Breast Cancer Cells and Stem Cell-Like Spheroids by Modulation of Notch Signaling Pathway and Induction of Autophagic Cell Death. Anasuya Ray, et al. PLoS One. 2015;10(9):e0137614. PMC4565635, F9

. A schematic diagram showing the action of 6-shogaol on breast cancer cells and spheroids.

Automatic matches of the figure's words to Mus musculus gene names (unchecked): Notch1, Cd44, Hes1
